Organism: Mus musculus
Source: CORUM
Purification: coimmunoprecipitation;  affinity chromatography technologies
Reference: PMID 16003322

Subunits (2):
- Hnf4a (hepatic nuclear factor 4, alpha): Hepatocyte nuclear factor 4-alpha
- Sub1 (SUB1 homolog, transcriptional regulator): Activated RNA polymerase II transcriptional coactivator p15 

Complex: Hnf4-Pc4 complex
Redox-mediated upregulation of hepatocyte iNOS transcription requires an HNF-4alpha-PC4 transcriptional complex.
Functions: negative regulation of transcription, DNA-templated
